Genes targeted by miRNAs in adipocytes
Homo sapiens pathway, WikiPathways WP1992
Classified as: regulatory pathway; fat cell

This catalog pathway was created using the database from TarBase with exclusions based on evidence type. This pathway only includes miR targeted genes expressed in adipocyte cells. This pathway is meant for data mapping.

Proteins on this pathway have targeted assays available via the CPTAC Assay Portal.

Interactions (the order is not curated; it follows the arrows of the diagram):
1. (MIR133A1, MIR133A2, MIR133B) leads to miRNA Antagonists; in vitro antisense (HCN2, KCNE1, SRF, PTBP2, HCN4, ERG)
2. (MIR1-2, MIR1-1) leads to miRNA overexpression; in vivo overexpression of miRNA; In vivo expression pattern; miRNA Antagonists (GJA1, HCN2, HCN4, HDAC4, KCNJ2, KCNQ1, TMSB4X, Hand2, IGF1)

Genes and proteins (18): MIR1-2, GJA1, HCN2, HCN4, HDAC4, KCNJ2, KCNQ1, TMSB4X, MIR133A1, MIR133A2, MIR133B, MIR1-1, HAND2, IGF1, KCNE1, SRF, PTBP2, ERG